Operon: hupA
Species: Escherichia coli K-12 MG1655
Database: RegulonDB 14.5
Location: 4200281-4200553, forward strand
Promoter sequences: the transcription start is the capital letter

Genes in order:
1. hupA (b4000): DNA-binding protein HU-α

Transcription units:
- hupA, from promoter hupAp, start -105 from hupA, sequence gcctgatttgtcgtacctggagtcttccctttcgccccccgtctggtctacatttgggggGcgaaaaaaagtggctatcgg; activated by Fis, CRP-cyclic-AMP; ends at a mapped terminator. Strong evidence, PMID 2187099.
